SCS3 (SGD:S000003094)
Organism: Saccharomyces cerevisiae S288C
Type: Gene Ontology causal activity model

Annotated activities:
- SCS3 acts in phospholipid biosynthetic process [PMID 22927826]
- SCS3 acts in phospholipid metabolic process [PMID 7706223]
Other statements:
- SCS3 (located in endoplasmic reticulum) [PMID 29526591]